CCNB1-CDK1-PTCH1 complex
Homo sapiens, CORUM

Synonyms: CDC2-CCNB1-PTCH1 complex
Functions: cell cycle
Cell line: 293T cells; human proteins expressed in COS-1 cells
Purification: coimmunoprecipitation; fluorescence technology
Reference: PMID 11331587

Subunits (3):
- PTCH1 (patched 1): Protein patched homolog 1
- CCNB1 (cyclin B1): G2/mitotic-specific cyclin-B1
- CDK1 (cyclin dependent kinase 1): Cyclin-dependent kinase 1
